EC 2.4.1.145: alpha-1,3-mannosyl-glycoprotein 4-beta-N-acetylglucosaminyltransferase

Other names: alpha-1,3-mannosylglycoprotein beta-1,4-N-acetylglucosaminyltransferase; beta-acetylglucosaminyltransferase IV; GnTIV; N-acetylglucosaminyltransferase IV; N-glycosyl-oligosaccharide-glycoprotein N-acetylglucosaminyltransferase IV; uridine diphosphoacetylglucosamine-glycopeptide beta4-acetylglucosaminyltransferase IV
Class: Transferases (EC 2.-.-.-) > Glycosyltransferases (EC 2.4.-.-) > Hexosyltransferases (EC 2.4.1.-)
Reaction catalysed:
- N(4)-{beta-D-GlcNAc-(1->2)-alpha-D-Man-(1->3)-[beta-D-GlcNAc-(1->2)-alpha-D-Man-(1->6)]-beta-D-Man-(1->4)-beta-D-GlcNAc-(1->4)-beta-D-GlcNAc}-L-asparaginyl-[protein] + UDP-N-acetyl-alpha-D-glucosamine = N(4)-{beta-D-GlcNAc-(1->2)-[beta-D-GlcNAc-(1->4)]-alpha-D-Man-(1->3)-[beta-D-GlcNAc-(1->2)-alpha-D-Man-(1->6)]-beta-D-Man-(1->4)-beta-D-GlcNAc-(1->4)-beta-D-GlcNAc}-L-asparaginyl-[protein] + UDP + H(+)
Rhea reactions: N(4)-{beta-D-GlcNAc-(1->2)-alpha-D-Man-(1->3)-[beta-D-GlcNAc-(1->2)-alpha-D-Man-(1->6)]-beta-D-Man-(1->4)-beta-D-GlcNAc-(1->4)-beta-D-GlcNAc}-L-asparaginyl-[protein] + UDP-N-acetyl-alpha-D-glucosamine = N(4)-{beta-D-GlcNAc-(1->2)-[beta-D-GlcNAc-(1->4)]-alpha-D-Man-(1->3)-[beta-D-GlcNAc-(1->2)-alpha-D-Man-(1->6)]-beta-D-Man-(1->4)-beta-D-GlcNAc-(1->4)-beta-D-GlcNAc}-L-asparaginyl-[protein] + UDP + H(+) (RHEA:16057)
Comments:
- The enzyme, found in vertebrates, participates in the processing of N-glycans in the Golgi apparatus.
- By adding a glucosaminyl residue to biantennary N-linked glycans, it enables the synthesis of tri- and tetra-antennary complexes.
- Formerly EC 2.4.1.51.
Cofactors recorded on its proteins: a divalent metal cation (17)
Pathways recorded on its proteins:
- Protein modification; protein glycosylation (17)

Swiss-Prot proteins (17 in 11 organisms):
- Bos taurus (Bovine): MGAT4A (O77836)
- Danio rerio (Zebrafish) (Brachydanio rerio): mgat4bQ9UQ53 (Q6GMK0), mgat4c (Q5U3T0)
- Gallus gallus (Chicken): MGAT4A (Q5F407)
- Homo sapiens (Human): MGAT4A (Q9UM21), MGAT4B (Q9UQ53), MGAT4C (Q9UBM8)
- Macaca fascicularis (Crab-eating macaque) (Cynomolgus monkey): MGAT4A (Q4R854), MGAT4C (Q4R4A8)
- Mus musculus (Mouse): Mgat4a (Q812G0), Mgat4b (Q812F8), Mgat4c (Q9D306)
- Pongo abelii (Sumatran orangutan) (Pongo pygmaeus abelii): MGAT4A (Q5REP8)
- Rattus norvegicus (Rat): Mgat4a (Q5M854)
- Sus scrofa (Pig): MGAT4C (Q6ITT3)
- Xenopus laevis (African clawed frog): mgat4a (Q6GQI7)
- Xenopus tropicalis (Western clawed frog) (Silurana tropicalis): mgat4a (A4IID1)
